Target: DUOXA1
Organism: Homo sapiens
Identifier: Q1HG43
Protein name: Dual oxidase maturation factor 1

Regulation collected from pathway and interaction resources:
- SP1 (Transcription factor Sp1) induces transcription of DUOXA1 [ENCODE-distal, ExTRI, NTNU.Curated; PMID 20060878]
- TP53 (Cellular tumor antigen p53) induces transcription of DUOXA1 [ExTRI, NTNU.Curated; PMID 21362455]
- Binding partners, no direction known: DUOX1 [HINT, IntAct; PMID 33420071]

Intercellular roles and location: cell surface, intracellular, transmembrane